A glycan

## Properties
Mass: 954.8
Composition: (Fruf)1 (Glc)2 (Glc4Ac6Ac)1 (Glc6Ac)1

This glycan is Tenuifoliose.
KEGG glycan G11630
Also called: (Fruf)1 (Glc)2 (Glc4Ac6Ac)1 (Glc6Ac)1
